Reaction class: C6a-C8y:O6a+O6a+*+*-*+*+C8x+C8x:C1b-C1b
KEGG reaction class RC02902 (atom-type changes at the reaction centre, the different atoms and the matched atoms)

[Substrate-product pairs]
  4-Chlorophenylacetate / Bis(4'-chlorophenyl)methane

[Reactions]
  Bis(4'-chlorophenyl)methane <=> 4-Chlorophenylacetate (R05473)
